Heparin
Homo sapiens, Comparative Toxicogenomics Database, MeSH D006493

Heparin results in increased expression of protein:
- BAX, BCL2, MYC (PMID 11787776)
- CRP, F2, IL6 (PMID 16391376)
- APCS, TNF (PMID 17162433)
- FAS (PMID 15205081)
- FOS (PMID 9083085)
- HGF (PMID 18243369)
- ITGAM (PMID 8595612)
- KRT18 (PMID 15671997)
- SELL (PMID 8993250)
- SELP (PMID 10544909)

Heparin results in decreased expression of protein:
- CR1, ITGAM, ITGAX (PMID 8993250)
- C3 (PMID 10568115)
- C5 (PMID 7948777)
- CD40LG (PMID 16391376)
- EGFR (PMID 16475731)
- F2 (PMID 11869846)
- SELL (PMID 8595612)
- SERPINC1 (PMID 73932)
- TFRC (PMID 25633564)

Heparin analog results in decreased expression of mRNA:
- MMP14, PLAU, PSMB5, PSMB6, PSMB7, SDC1, SDC2 (PMID 26476401)
- CXCL12, CXCR4 (PMID 20201787)

Heparin results in decreased expression of mRNA:
- BMP6, BMPR1A, HAMP (PMID 25633564)
- EDN1 (PMID 7509996)
- EGFR (PMID 16475731)
- PDGFRA (PMID 16945567)

Heparin results in decreased activity of protein:
- MMP1, MMP2, MMP9 (PMID 10958381)
- CASP3 (PMID 16556679)
- EGF (PMID 12714831)

Heparin analog results in decreased expression of protein:
- CDKN1B, CXCL12, CXCR4, E2F1, TP53 (PMID 20201787)

Heparin results in increased activity of protein:
- MAPK1, MAPK3 (PMID 16556679)
- CAT (PMID 12218949)

Heparin results in increased secretion of protein:
- PF4, PPBP (PMID 2437338)
- CXCL8 (PMID 8595612)

Heparin binds to protein:
- FGF19 (PMID 14730967)
- FGF2 (PMID 17524524)
- PF4 (PMID 20162249)

Heparin affects the activity of protein:
- ABCC1 (PMID 17352253)
- FGF5 (PMID 8386828)

Heparin analog results in increased secretion of protein:
- CXCL8, IL6 (PMID 26476401)

Heparin analog results in increased expression of mRNA:
- NFE2L2, SDC4 (PMID 26476401)

Heparin analog results in increased expression of protein:
- CDKN1B (PMID 18057711)

Heparin results in decreased secretion of protein:
- EDN1 (PMID 7509996)

Heparin results in increased phosphorylation of protein:
- EGFR (PMID 16556679)

Heparin deficiency results in increased expression of protein:
- F2 (PMID 11869846)

Heparin deficiency results in increased cleavage of protein:
- FGA (PMID 7895349)

Heparin binds to FGFR1 protein binds to protein:
- FGF2 (PMID 15096041)

Heparin binds to protein binds to FGF2 protein:
- FGFR1 (PMID 15096041)

Heparin analog binds to protein:
- FGFR4 (PMID 11278860)

Heparin results in decreased secretion of protein modified form:
- HAMP (PMID 25633564)

Heparin deficiency results in increased activity of protein:
- PROC (PMID 7895349)

Heparin analog results in decreased activity of protein:
- PSMB5 (PMID 26476401)

Heparin deficiency results in decreased expression of protein:
- SERPINC1 (PMID 7895349)

Heparin binds to protein alternative form:
- VEGFA (PMID 20376344)

Interactions in context:
- Heparin affects the reaction [ABCC1 protein affects the transport of Doxorubicin] (PMID 17352253)
- Copper promotes the reaction [Heparin binds to APP protein] (PMID 25835329)
- Zinc promotes the reaction [Heparin binds to APP protein] (PMID 25835329)
- Heparin inhibits the reaction [arsenite results in increased expression of BAX protein] (PMID 26677073)
- Heparin inhibits the reaction [arsenite results in decreased expression of BCL2 protein] (PMID 26677073)
- Heparin inhibits the reaction [BMP6 protein results in increased expression of HAMP mRNA] (PMID 25633564)
- Heparin inhibits the reaction [BMP6 protein results in increased secretion of HAMP protein modified form] (PMID 25633564)
- Heparin inhibits the reaction [F2 protein results in increased expression of EDN1 mRNA] (PMID 8408661)
- Heparin inhibits the reaction [F2 protein results in increased secretion of EDN1 protein] (PMID 7509996, 8408661)
- F2 protein promotes the reaction [Heparin results in increased abundance of Nitric Oxide] (PMID 8408661)
- Heparin deficiency results in increased cleavage of and results in increased activity of F2 protein (PMID 7895349)
- Heparin deficiency results in increased expression of [SERPINC1 protein binds to F2 protein] (PMID 11869846)
- Heparin inhibits the reaction [F2 protein affects the localization of SELP protein] (PMID 9740346)
- Heparin inhibits the reaction [F2 protein results in increased cleavage of F2R protein] (PMID 19468011)
- [Heparin binds to PF4 protein] which binds to FCGR2A protein (PMID 8282825)
- [Heparin analog binds to FGFR2 protein alternative form] which binds to and results in increased activity of FGF1 protein (PMID 16219767)
- Heparin analog promotes the reaction [FGF1 protein binds to FGF1 protein] (PMID 16219767)
- Heparin promotes the reaction [FGF10 protein binds to FGFR2 protein] (PMID 15632068)
- Heparin promotes the reaction [FGF19 protein binds to FGFR4 protein] (PMID 10525310)
- Heparin binds to and results in increased activity of FGF4 protein (PMID 11486033)
- Heparin promotes the reaction [FGFR4 protein binds to FGFR4 protein] (PMID 10736564)
- GNS affects the degradation of Heparin (PMID 3391615)
- Heparin inhibits the reaction [IL6 protein results in increased expression of HAMP mRNA] (PMID 25633564)
- Heparin promotes the reaction [HGF protein binds to and results in increased activity of MET protein] (PMID 9083085)
- HGF protein binds to Heparin (PMID 9083085)
- [Heparin results in decreased activity of HPSE protein] which affects the abundance of Heparitin Sulfate (PMID 17121850)
- Heparin inhibits the reaction [Zinc results in increased activity of HRG protein] (PMID 8690451)
- Heparin inhibits the reaction [Tetradecanoylphorbol Acetate results in increased activity of JUN protein] (PMID 1730747)
- Heparin results in increased expression of and results in increased activity of LPL protein (PMID 2313202)
- Heparin analog inhibits the reaction [Glucose results in increased phosphorylation of MAPK1 protein] (PMID 18057711)
- Heparin analog inhibits the reaction [Glucose results in increased phosphorylation of MAPK3 protein] (PMID 18057711)
- Heparin promotes the reaction [MAPT protein binds to MAPT protein] (PMID 20665688, 31678113)
- Mercuric Chloride promotes the reaction [Heparin promotes the reaction [MAPT protein binds to MAPT protein]] (PMID 20665688)
- MIF protein binds to Heparin (PMID 26852939)
- Heparin inhibits the reaction [[1,6-diaminohexane binds to TEMPO] inhibits the reaction [MPO protein results in increased chemical synthesis of Hypochlorous Acid]] (PMID 34085520)
- Heparin inhibits the reaction [4-amino-TEMPO inhibits the reaction [MPO protein results in increased chemical synthesis of Hypochlorous Acid]] (PMID 34085520)
- Heparin inhibits the reaction [[Cadaverine binds to TEMPO] inhibits the reaction [MPO protein results in increased chemical synthesis of Hypochlorous Acid]] (PMID 34085520)
- Heparin inhibits the reaction [[Putrescine binds to TEMPO] inhibits the reaction [MPO protein results in increased chemical synthesis of Hypochlorous Acid]] (PMID 34085520)
- Heparin inhibits the reaction [[Spermine binds to TEMPO] inhibits the reaction [MPO protein results in increased chemical synthesis of Hypochlorous Acid]] (PMID 34085520)
- Heparin inhibits the reaction [[trimethylenediamine binds to TEMPO] inhibits the reaction [MPO protein results in increased chemical synthesis of Hypochlorous Acid]] (PMID 34085520)
- Heparin analog results in decreased expression of and results in decreased phosphorylation of RB1 protein (PMID 20201787)
- Heparin inhibits the reaction [arsenite affects the localization of RELA protein] (PMID 26677073)
- Heparin inhibits the reaction [TNF protein affects the localization of RELA protein] (PMID 10843908)
- Heparin promotes the reaction [Adenosine Diphosphate affects the localization of SELP protein] (PMID 9740346)

Effects on cell and tissue processes:
- Heparin results in decreased apoptotic DNA fragmentation, in Trophoblasts, Cell Line, Tumor (PMID 15671997)
- Heparin analog results in increased apoptotic process, in Lung (PMID 20201787)
- Heparin analog results in increased apoptotic process, in Breast, Cell Line, Tumor (PMID 26476401)
- Heparin inhibits the reaction [arsenite results in increased apoptotic process], in Lung, Cell Line, Transformed (PMID 26677073)
- Heparin inhibits the reaction [F2 protein results in increased apoptotic process], in Trophoblasts (PMID 16556679)
- Heparin inhibits the reaction [Fenretinide results in increased apoptotic process], in Neuroglia, Cell Line, Tumor (PMID 16675469)
- Heparin inhibits the reaction [IFNG protein results in increased apoptotic process], in Trophoblasts (PMID 16556679)
- Heparin inhibits the reaction [Staurosporine results in increased apoptotic process], in Trophoblasts (PMID 16556679)
- Heparin inhibits the reaction [TNF protein results in increased apoptotic process], in Trophoblasts (PMID 16556679)
- Heparin promotes the reaction [Cisplatin results in increased apoptotic process], in Epithelium, Cell Line, Tumor (PMID 19414349)
- Heparin results in decreased apoptotic process, in Trophoblasts, Cell Line, Tumor (PMID 15671997)
- Heparin results in decreased apoptotic process, in Trophoblasts (PMID 15592302)
- Heparin results in increased apoptotic process, in Neutrophils, Cells, Cultured (PMID 8757507)
- Heparin results in increased apoptotic process, in Pharynx, Cell Line, Tumor (PMID 11787776)
- Heparin results in increased apoptotic process, in Lymphoid Progenitor Cells, Tumor Cells, Cultured (PMID 10367785, 15205081)
- Heparin results in increased apoptotic process, in Epithelium, Cell Line, Tumor (PMID 19414349)
- Heparin results in decreased blood coagulation, in Plasma (PMID 25325928)
- Heparin results in decreased blood coagulation, in Blood (PMID 30239061)
- Heparin inhibits the reaction [PDGFB protein results in increased cell chemotaxis], in Lung, Fibroblasts, Cells, Cultured (PMID 10958381)
- Heparin analog affects cell cycle, in Mesangial Cells, Cells, Cultured (PMID 18057711)
- Heparin results in increased cell death, in Bone Marrow, Leukocytes, Mononuclear (PMID 20395386)
- ARHGEF2 protein inhibits the reaction [Heparin results in decreased cell population proliferation], in Lung, Arteries, Myocytes, Smooth Muscle, Cells, Cultured (PMID 20558775)
- [ARHGEF2 protein results in decreased expression of CDKN1B protein] inhibits the reaction [Heparin results in decreased cell population proliferation], in Lung, Arteries, Myocytes, Smooth Muscle, Cells, Cultured (PMID 20558775)
- [ARHGEF2 protein results in increased activity of RHOA protein] inhibits the reaction [Heparin results in decreased cell population proliferation], in Lung, Arteries, Myocytes, Smooth Muscle, Cells, Cultured (PMID 20558775)
- CDKN1B protein promotes the reaction [Heparin results in decreased cell population proliferation], in Lung, Arteries, Myocytes, Smooth Muscle, Cells, Cultured (PMID 20558775)
- Heparin analog inhibits the reaction [Glucose results in increased cell population proliferation], in Mesangial Cells (PMID 18057711)
- Heparin analog results in decreased cell population proliferation, in Lung, Epithelial Cells, Cell Line, Tumor (PMID 20201787)
- Heparin analog results in decreased cell population proliferation, in Breast, Cell Line, Tumor (PMID 26476401)
- Heparin inhibits the reaction [EGF protein results in increased cell population proliferation], in Kidney Glomerulus, Epithelial Cells, Cells, Cultured (PMID 1662063)
- Heparin inhibits the reaction [F2 protein results in increased cell population proliferation], in Mesangial Cells, Cells, Cultured (PMID 8915986)
- Heparin inhibits the reaction [PDGFB protein results in increased cell population proliferation], in Lung, Fibroblasts, Cells, Cultured (PMID 10958381)
- Heparin promotes the reaction [TNF protein results in decreased cell population proliferation], in Keratinocytes (PMID 15108362)
- Heparin results in decreased cell population proliferation, in Keratinocytes (PMID 15108362)
- Heparin results in decreased cell population proliferation, in Myocytes, Smooth Muscle, Cells, Cultured (PMID 3623023)
- Heparin results in decreased cell population proliferation, in Breast, Arteries, Myocytes, Smooth Muscle, Cells, Cultured (PMID 10974223)
- Heparin results in decreased cell population proliferation, in Umbilical Cord, Arteries, Myocytes, Smooth Muscle, Cells, Cultured (PMID 10974223)
- Heparin results in decreased cell population proliferation, in Endothelium, Cell Line (PMID 11835164)
- Heparin results in decreased cell population proliferation, in Lung, Arteries, Myocytes, Smooth Muscle, Cells, Cultured (PMID 20558775)
- Heparin results in increased cell population proliferation, in Stomach, Cell Line, Tumor (PMID 16475731)
- Heparin results in increased cell population proliferation, in Pancreas, Cell Line, Tumor (PMID 17121850)
- HPSE protein inhibits the reaction [Heparin results in increased cell population proliferation], in Pancreas, Cell Line, Tumor (PMID 17121850)
- RHOA protein inhibits the reaction [Heparin results in decreased cell population proliferation], in Lung, Arteries, Myocytes, Smooth Muscle, Cells, Cultured (PMID 20558775)
- [RHOA protein results in decreased expression of CDKN1B protein] inhibits the reaction [Heparin results in decreased cell population proliferation], in Lung, Arteries, Myocytes, Smooth Muscle, Cells, Cultured (PMID 20558775)
- [THBS1 protein alternative form binds to Heparin] which results in decreased cell population proliferation, in Breast (PMID 9309585)
- Heparin inhibits the reaction [arsenite affects cellular calcium ion homeostasis], in Lung, Cell Line, Transformed (PMID 26677073)
- Heparin analog inhibits the reaction [cobra venom factor results in increased complement activation], in Serum (PMID 8014028)
- Heparin analog inhibits the reaction [Zymosan results in increased complement activation], in Serum (PMID 8014028)
- Heparin inhibits the reaction [cobra venom factor results in increased complement activation], in Serum (PMID 8014028)
- Heparin inhibits the reaction [Zymosan results in increased complement activation], in Serum (PMID 8014028)
- Heparin results in decreased complement activation (PMID 7108352, 9768925)
- Heparin results in decreased complement activation, in Plasma (PMID 7948777, 8993250, 9080162)
- Heparin results in decreased complement activation, in Blood (PMID 10568115, 16302224, 21173036)
- Heparin inhibits the reaction [CCL2 protein results in increased histamine secretion mediated by immunoglobulin], in Basophils, Cells, Cultured (PMID 9489430)
- Heparin inhibits the reaction [IL3 protein results in increased histamine secretion mediated by immunoglobulin], in Basophils, Cells, Cultured (PMID 11468002)
- Heparin results in decreased histamine secretion mediated by immunoglobulin, in Basophils, Cells, Cultured (PMID 11468002)
- Heparin inhibits the reaction [Adenosine Monophosphate results in increased leukocyte degranulation], in Mast Cells (PMID 15316509)
- Heparin results in decreased leukocyte degranulation, in Mast Cells (PMID 9235556)
- Heparin results in increased lipid catabolic process, in Blood Vessels (PMID 1184755)
- Heparin results in increased lipid catabolic process (PMID 6657157, 8786729)
- Heparin results in increased lipid catabolic process, in Liver (PMID 10532694)
- Heparin results in decreased neutrophil activation, in Neutrophils, Cells, Cultured (PMID 8595612)
- [[Heparin results in increased secretion of CXCL8 protein] which affects the expression of ITGAM protein] which results in decreased neutrophil activation, in Neutrophils, Cells, Cultured (PMID 8595612)
- [[Heparin results in increased secretion of CXCL8 protein] which affects the expression of SELL protein] which results in decreased neutrophil activation, in Neutrophils, Cells, Cultured (PMID 8595612)
- [Heparin results in increased secretion of CXCL8 protein] which results in decreased neutrophil activation, in Neutrophils, Cells, Cultured (PMID 8595612)
- Heparin inhibits the reaction [Silver Nitrate results in increased positive regulation of membrane depolarization], in A549 Cells, Cell Membrane (PMID 32367270)
- [Heparin results in decreased abundance of Aldosterone] which results in increased positive regulation of urine volume, in Urine (PMID 3118260)
- Heparin affects protein phosphorylation, in Epithelium, Tumor Cells, Cultured (PMID 1812286)
- Heparin affects protein phosphorylation, in Epithelium, Cells, Cultured (PMID 1812286)
- [Heparin co-treated with Lipids] results in increased regulation of blood pressure, in Cardiovascular System (PMID 11980566)
- Heparin inhibits the reaction [arsenite affects regulation of mitochondrial membrane potential], in Lung, Cell Line, Transformed (PMID 26677073)
- [Heparin results in decreased abundance of Aldosterone] which results in increased renal sodium excretion, in Urine (PMID 3118260)
- Heparin results in decreased response to oxidative stress, in Erythrocytes (PMID 12218949)
- Heparin results in increased response to oxidative stress, in Serum (PMID 17162433)
- [Heparin co-treated with Lipids] results in increased vasodilation, in Cardiovascular System (PMID 11980566)
- Heparin promotes the reaction [Acetylcholine results in increased vasodilation], in Forearm, Blood Vessels (PMID 11980566)
- Heparin inhibits the reaction [MIF protein results in increased wound healing, spreading of cells], in A549 Cells (PMID 26852939)
